Relations of Homo sapiens FAM3D in Comparative Toxicogenomics Database, through Pathway Commons
Gene-to-gene relations here were derived automatically, often by joining two papers through a shared chemical. They need not mean that one gene acts on the other.

FAM3D is affected by CGP 52608 [PMID 28238834]; Resveratrol [PMID 23557933]; benzo[a]pyrene [PMID 27901495, 30157460]; benzo[e]pyrene [PMID 30157460]; fonofos [PMID 22847954]; hydroquinone O-beta-D-glucopyranoside [PMID 17103032]; methapyrilene [PMID 30157460]; parathion [PMID 22847954]; terbufos [PMID 22847954]; valproic acid [PMID 29154799].
FAM3D is in a complex with RORA.